An enzyme

Reaction
- methylguanidine + H2O = methylamine + urea

Reactions in KEGG
- Methylguanidine + H2O <=> Methylamine + Urea (R01589)

Substrates
- methylguanidine; H2O

Products
- methylamine; urea

Name of this enzyme: methylguanidinase
EC 3.5.3.16
Class: Hydrolases > Acting on carbon-nitrogen bonds, other than peptide bonds > In linear amidines
Systematic name: methylguanidine amidinohydrolase
Also called: methylguanidine hydrolase

Comment
- Acts on some other alkylguanidines, but very slowly.

History
- EC 3.5.3.16 created 1984

References
- Nakajima M et al. A new amidinohydrolase, methylguanidine amidinohydrolase from Alcaligenes sp. N-42. FEBS Lett 110:43-6 (1980) PMID:7353662
